Organism: Rattus norvegicus
Source: CORUM 5.0

Subunits:
1. Pex14
2. Pex5

Complex: Pex5-Pex14 complex